Riboflavin biosynthesis in Escherichia coli O6:H1 (strain CFT073 / ATCC 700928 / UPEC)

Class: Cofactor biosynthesis

Sub-pathway: 2-hydroxy-3-oxobutyl phosphate from D-ribulose 5-phosphate
Step 1 of 1: 3,4-dihydroxy-2-butanone 4-phosphate synthase, gene ribB (c3795), UniProt Q8FDH9, EC 4.1.99.12
  D-ribulose 5-phosphate = (2S)-2-hydroxy-3-oxobutyl phosphate + formate + H(+) [RHEA:18457]
  Cofactors: Mg(2+), Mn(2+)
  Evidence for the pathway: by sequence model

Sub-pathway: 5-amino-6-(D-ribitylamino)uracil from GTP
Step 1 of 4: GTP cyclohydrolase-2, gene ribA (c1746), UniProt Q8FHU5, EC 3.5.4.25
  GTP + 4 H2O = 2,5-diamino-6-hydroxy-4-(5-phosphoribosylamino)-pyrimidine + formate + 2 phosphate + 3 H(+) [RHEA:23704]
  Cofactors: Zn(2+)
  Evidence for the pathway: by sequence model

Sub-pathway: riboflavin from 2-hydroxy-3-oxobutyl phosphate and 5-amino-6-(D-ribitylamino)uracil
Step 1 of 2: 6,7-dimethyl-8-ribityllumazine synthase, gene ribH (c0525), UniProt P61715, EC 2.5.1.78
  (2S)-2-hydroxy-3-oxobutyl phosphate + 5-amino-6-(D-ribitylamino)uracil = 6,7-dimethyl-8-(1-D-ribityl)lumazine + phosphate + 2 H2O + H(+) [RHEA:26152]
  Evidence for the pathway: by sequence model
